Regulated operon: hemZ
Species: Bacillus subtilis 168
Database: DBTBS 4.1

Genes
Genes Synonyms Direction Genome position Function COG ID
hemZ yhaV + 1057680..1059185 COG0635H

Operon evidence: Northern blotting (1.6 kb transcript)
Reference: Homuth G, et al. (1999)

Promoters

Binding factor Regulation Location Absolute position Binding seq.(cis-element) Experimental evidence
FNR Positive ND ND ND Homuth G, et al. (1999): RG
ResD Positive ND ND ND Homuth G, et al. (1999): RG
SigA Promoter -40:+6 1057609..1057654 CCGGATTGATTTTAGCAGTTTATTTCTGTACACTAAAGAAAGTTTT Homuth G, et al. (1999): PE NB
ArfM Positive ND ND ND Homuth G, et al. (1999): RG

Terminator

Terminator sequence Absolute position Position from stop codon Free energy [kcal/mol] Downstream of
ACAAAGCAGCACTGATTACAGTGCTGCTTTTTTTATCCCTGT
     >>>>>>>>>    <<<<<<<<<
1059176..1059197
-9..12
-17.1
hemZ
